A KEGG ortholog group

Pathways
* Biofilm formation - Vibrio cholerae (map05111)

Functional classification
* Enzymes > 3. Hydrolases > 3.1  Acting on ester bonds > 3.1.4  Phosphoric-diester hydrolases > 3.1.4.52  cyclic-guanylate-specific phosphodiesterase

This ortholog is c-di-GMP phosphodiesterase.
KEGG ortholog K20963
Symbol: acgA
EC: 3.1.4.52

Cross-references
* COG: COG2200
* GO: 0071111

References
* Kovacikova G et al. Dual regulation of genes involved in acetoin biosynthesis and motility/biofilm formation by the virulence activator AphA and the acetate-responsive LysR-type regulator AlsR in Vibrio cholerae. Mol Microbiol 57:420-33 (2005) doi:10.1111/j.1365-2958.2005.04700.x
